The non–muscle actinopathy–associated mutation E334Q in cytoskeletal γ– actin perturbs interaction of actin filaments with myosin and ADF/cofilin family proteins
Source: Biofactoid, through Pathway Commons. Organism: Homo sapiens.
The pairs below are inferred automatically from reactions and complexes. Any citations are for those, not for the pair itself.

Binary relations derived from the pathway's reactions:
- ACTG1 interacts with MYH14, MYO5A.

Genes (3): ACTG1, MYH14, MYO5A